DYRK2 (Homo sapiens): relations recorded in PhosphoSitePlus

DYRK2 controls phosphorylation of CARHSP1 [PMID 15910284, 16674116, 16964243, 17287340, 18088087, 18187866 and 59 more]; CDC25A [PMID 12411508, 14603323, 15798217, 17172433, 17172867, 19734889 and 11 more]; CRMP1 [PMID 16611631, 18003833, 18510355, 21712546]; DCX [PMID 22359282]; DPYSL2 [PMID 10757975, 15466863, 15652488, 16611631, 16964243, 17683481 and 42 more]; DPYSL3 [PMID 15466863, 16611631, 18578522, 19651622, 19764811, 20071362 and 24 more]; EIF4EBP1 [PMID 10942774, 11553333, 11691836, 11799119, 12138083, 12149254 and 100 more]; H3-3A [PMID 10644696, 20860994, 23186163, 24719451, 25814448]; H3-3B [PMID 10644696, 20860994, 23186163, 24719451, 25814448]; HSF1 [PMID 8940068, 9535852, 12646186, 12665592, 12917326, 15302935 and 103 more]; KATNA1 [PMID 19287380, 23312004, 25159151, 32645325]; MAPT [PMID 9614189, 9832145, 10090741, 11311121, 11520988, 12387894 and 38 more]; NOTCH1 [PMID 25344755, 27335110, 27806347, 31605148]; PSMC4 [PMID 19690332, 24275569, 26655835, 27251275, 29987021, 31754034]; SIAH2 [PMID 19043406, 22878263, 23000554, 23044042, 23312004, 26751770]; SNAI1 [PMID 15647282, 19923321, 20305697, 23644467, 28892081, 31209060]; TBK1 [PMID 26407194]; TP53 [PMID 10581258, 11030628, 11101524, 11300786, 11495913, 11740489 and 112 more].
DYRK2 has its phosphorylation controlled by ATM [PMID 19965871]; MAP3K10 [PMID 18455992].
DYRK2 has its state changed by ATM [PMID 17349958, 19965871].